NorR - Psychromonadaceae/Aeromonadales
Psychromonadaceae/Aeromonadales, RegPrecise 3

Biological process: Nitrosative stress response
Effector: Nitric oxide
Regulator family: Fis
Regulator type: Transcription factor
Regulation mode: activator (repressor)
Genomes: Moritella sp. PE36 (4 genes); Aeromonas hydrophila subsp. hydrophila ATCC 7966 (4 genes); Aeromonas salmonicida subsp. salmonicida A449 (4 genes)
Most common sites: AGTTGTCATTTAGACACCC, TGTTGTTTTATTGACAACT, GGTTGTCATAAGCACAACG, CACTGTCTTATCGACAGTG, TATAGTCATAATGACAATA, GGTAGTCATTATGACAGTG

Regulated gene orthologs, most conserved first:
- norV (Anaerobic nitric oxide reductase flavorubredoxin): 3 of 3 genomes (PE36_04748, AHA_0119, ASA_4272)
- norW (Nitric oxide reductase FlRd-NAD(+) reductase (EC 1.18.1.-)): 3 of 3 genomes (PE36_04743, AHA_0120, ASA_4271)
- norR (anaerobic nitric oxide reductase transcription regulator, Fis family): 3 of 3 genomes (PE36_04753, AHA_0118, ASA_4273)
- tehB (tellurite resistance protein): 2 of 3 genomes (AHA_0121, ASA_4270)
- hmp (Flavohemoprotein (Hemoglobin-like protein) (Flavohemoglobin) (Nitric oxide dioxygenase) (EC 1.14.12.17)): 1 of 3 genomes (PE36_10688)
